Zoxamide
KEGG compound C18903

## Properties
Formula: C14H16Cl3NO2
Exact mass: 335.0247
Mol weight: 336.64

## Classification
Pesticides > Pesticides > Fungicides > Amide fungicides

## Cross-references
CAS: 156052-68-5
PubChem: 124489575
ChEBI: 82048
